HOXC8
Type: protein
Organism: Homo sapiens
Identifier: P31273
Protein name: Homeobox protein Hox-C8

Curated causal relations that act on it:
1. SMAD6 (SMAD family member 6) up-regulates the activity of HOXC8 by binding.
  Evidence (PMID 10722652; Homo sapiens): Smad6 interacts with hox transcription factors as part of the negative feedback circuit in the bmp signaling pathway
2. KDM6A (Lysine-specific demethylase 6A) increases the expression of HOXC8 by transcriptional regulation.
  Evidence (PMID 24561908; Homo sapiens): Evidence for direct involvement of UTX in regulation of HOX gene activity was demonstrated through UTX knockdown experiments in HEK293T cells in which loss of UTX induced transcriptional repression of HOXA and HOXC clusters.